Radix Rehmanniae in experimental autoimmune encephalomyelitis treatment
Radix Rehmanniae Extract Ameliorates Experimental Autoimmune Encephalomyelitis by Suppressing Macrophage-Derived Nitrative Damage. Wenting Li, et al. Front Physiol. 2018;9:864. PMC6062770, F7

The diagram of potential mechanisms of RR in EAE treatment. In multiple sclerosis (MS), macrophage is activated by bacteria or viruses or other environmental stimuli, leading to the production of proinflammatory cytokines and free radicals via activation of NF-κB signaling pathway. Produced ROS/RNS directly destruct the structure of myelin sheath and neurons. On the one hand, in our study, RR could directly scavenge ONOO−, a representative RNS. On the other hand, RR also suppressed the production of ONOO− though inhibiting NF-κB signaling pathway.
